Curated chemical-gene interactions, Comparative Toxicogenomics Database
Organism: Mus musculus

Interactions in context:
- the compound inhibits the reaction [Carbon Tetrachloride results in decreased expression of ATP6 protein] (PMID 35202708)
- the compound promotes the reaction [sarpogrelate inhibits the reaction [Carbon Tetrachloride results in decreased expression of ATP6 protein]] (PMID 35202708)
- sarpogrelate promotes the reaction [the compound inhibits the reaction [Carbon Tetrachloride results in decreased expression of ATP6 protein]] (PMID 35202708)
- the compound inhibits the reaction [Carbon Tetrachloride results in increased expression of BAX protein] (PMID 35202708)
- the compound promotes the reaction [sarpogrelate inhibits the reaction [Carbon Tetrachloride results in increased expression of BAX protein]] (PMID 35202708)
- sarpogrelate promotes the reaction [the compound inhibits the reaction [Carbon Tetrachloride results in increased expression of BAX protein]] (PMID 35202708)
- the compound inhibits the reaction [Carbon Tetrachloride results in decreased expression of BCL2 protein] (PMID 35202708)
- the compound promotes the reaction [sarpogrelate inhibits the reaction [Carbon Tetrachloride results in decreased expression of BCL2 protein]] (PMID 35202708)
- [sarpogrelate co-treated with the compound] inhibits the reaction [Cisplatin results in decreased expression of BCL2 protein] (PMID 34560070)
- sarpogrelate promotes the reaction [the compound inhibits the reaction [Carbon Tetrachloride results in decreased expression of BCL2 protein]] (PMID 35202708)
- the compound inhibits the reaction [Carbon Tetrachloride results in increased cleavage of CASP3 protein] (PMID 35202708)
- the compound promotes the reaction [sarpogrelate inhibits the reaction [Carbon Tetrachloride results in increased cleavage of CASP3 protein]] (PMID 35202708)
- [sarpogrelate co-treated with the compound] inhibits the reaction [Cisplatin results in increased cleavage of CASP3 protein] (PMID 34560070)
- sarpogrelate promotes the reaction [the compound inhibits the reaction [Carbon Tetrachloride results in increased cleavage of CASP3 protein]] (PMID 35202708)
- the compound inhibits the reaction [Carbon Tetrachloride results in increased cleavage of CASP9 protein] (PMID 35202708)
- the compound promotes the reaction [sarpogrelate inhibits the reaction [Carbon Tetrachloride results in increased cleavage of CASP9 protein]] (PMID 35202708)
- [sarpogrelate co-treated with the compound] inhibits the reaction [Cisplatin results in increased cleavage of CASP9 protein] (PMID 34560070)
- sarpogrelate promotes the reaction [the compound inhibits the reaction [Carbon Tetrachloride results in increased cleavage of CASP9 protein]] (PMID 35202708)
- the compound inhibits the reaction [Carbon Tetrachloride results in decreased expression of CYTB protein] (PMID 35202708)
- the compound promotes the reaction [sarpogrelate inhibits the reaction [Carbon Tetrachloride results in decreased expression of CYTB protein]] (PMID 35202708)
- sarpogrelate promotes the reaction [the compound inhibits the reaction [Carbon Tetrachloride results in decreased expression of CYTB protein]] (PMID 35202708)
- [sarpogrelate co-treated with the compound] inhibits the reaction [Carbon Tetrachloride results in increased expression of DDC mRNA] (PMID 35202708)
- the compound inhibits the reaction [Carbon Tetrachloride results in increased expression of DNM1L protein] (PMID 35202708)
- the compound promotes the reaction [sarpogrelate inhibits the reaction [Carbon Tetrachloride results in increased expression of DNM1L protein]] (PMID 35202708)
- sarpogrelate promotes the reaction [the compound inhibits the reaction [Carbon Tetrachloride results in increased expression of DNM1L protein]] (PMID 35202708)
- the compound inhibits the reaction [Carbon Tetrachloride results in increased expression of FIS1 protein] (PMID 35202708)
- the compound promotes the reaction [sarpogrelate inhibits the reaction [Carbon Tetrachloride results in increased expression of FIS1 protein]] (PMID 35202708)
- sarpogrelate promotes the reaction [the compound inhibits the reaction [Carbon Tetrachloride results in increased expression of FIS1 protein]] (PMID 35202708)
- the compound inhibits the reaction [Carbon Tetrachloride results in increased activity of GPT protein] (PMID 35202708)
- the compound promotes the reaction [sarpogrelate inhibits the reaction [Carbon Tetrachloride results in increased activity of GPT protein]] (PMID 35202708)
- sarpogrelate promotes the reaction [the compound inhibits the reaction [Carbon Tetrachloride results in increased activity of GPT protein]] (PMID 35202708)
- [sarpogrelate co-treated with the compound] inhibits the reaction [Cisplatin results in increased expression of IL1B protein] (PMID 34560070)
- the compound inhibits the reaction [Carbon Tetrachloride results in increased expression of MAOA mRNA] (PMID 35202708)
- the compound inhibits the reaction [Carbon Tetrachloride results in increased expression of MAOA protein] (PMID 35202708)
- the compound inhibits the reaction [Cisplatin results in increased expression of MAOA protein] (PMID 34560070)
- the compound promotes the reaction [sarpogrelate inhibits the reaction [Carbon Tetrachloride results in increased expression of MAOA protein]] (PMID 35202708)
- [sarpogrelate co-treated with the compound] inhibits the reaction [Carbon Tetrachloride results in increased expression of MAOA mRNA] (PMID 35202708)
- [sarpogrelate co-treated with the compound] inhibits the reaction [Cisplatin results in increased expression of MAOA protein] (PMID 34560070)
- sarpogrelate promotes the reaction [the compound inhibits the reaction [Carbon Tetrachloride results in increased expression of MAOA protein]] (PMID 35202708)
- the compound inhibits the reaction [Carbon Tetrachloride results in decreased expression of MFN1 protein] (PMID 35202708)
- the compound promotes the reaction [sarpogrelate inhibits the reaction [Carbon Tetrachloride results in decreased expression of MFN1 protein]] (PMID 35202708)
- [sarpogrelate co-treated with the compound] inhibits the reaction [Carbon Tetrachloride results in decreased expression of MFN1 protein] (PMID 35202708)
- the compound inhibits the reaction [Carbon Tetrachloride results in decreased expression of ND1 protein] (PMID 35202708)
- the compound promotes the reaction [sarpogrelate inhibits the reaction [Carbon Tetrachloride results in decreased expression of ND1 protein]] (PMID 35202708)
- [sarpogrelate co-treated with the compound] inhibits the reaction [Carbon Tetrachloride results in decreased expression of ND1 protein] (PMID 35202708)
- the compound inhibits the reaction [Cisplatin results in increased phosphorylation of RELA protein] (PMID 34560070)
- [sarpogrelate co-treated with the compound] inhibits the reaction [Cisplatin results in increased phosphorylation of RELA protein] (PMID 34560070)
- the compound inhibits the reaction [Cisplatin results in increased phosphorylation of STAT3 protein] (PMID 34560070)
- [sarpogrelate co-treated with the compound] inhibits the reaction [Cisplatin results in increased phosphorylation of STAT3 protein] (PMID 34560070)
- [sarpogrelate co-treated with the compound] inhibits the reaction [Cisplatin results in increased expression of TNF protein] (PMID 34560070)
- [sarpogrelate co-treated with the compound] inhibits the reaction [Carbon Tetrachloride results in increased expression of TPH1 mRNA] (PMID 35202708)
- [sarpogrelate co-treated with the compound] inhibits the reaction [Carbon Tetrachloride results in increased expression of TPH1 protein] (PMID 35202708)

Effects on cell and tissue processes:
- the compound inhibits the reaction [Carbon Tetrachloride results in increased apoptotic process], in Liver (PMID 35202708)
- the compound inhibits the reaction [Cisplatin results in increased apoptotic process], in Kidney Tubules, Proximal, Epithelial Cells (PMID 34560070)
- the compound promotes the reaction [sarpogrelate inhibits the reaction [Carbon Tetrachloride results in increased apoptotic process]], in Liver (PMID 35202708)
- [sarpogrelate co-treated with the compound] inhibits the reaction [Cisplatin results in increased apoptotic process], in Kidney Tubules, Proximal, Epithelial Cells (PMID 34560070)
- sarpogrelate promotes the reaction [the compound inhibits the reaction [Carbon Tetrachloride results in increased apoptotic process]], in Liver (PMID 35202708)
- [the compound co-treated with sarpogrelate] inhibits the reaction [[Carbon Tetrachloride affects ATP metabolic process] which results in decreased abundance of Adenosine Triphosphate], in Liver (PMID 35202708)
- the compound inhibits the reaction [[Carbon Tetrachloride affects ATP metabolic process] which results in decreased abundance of Adenosine Triphosphate], in Liver (PMID 35202708)
- [sarpogrelate co-treated with the compound] inhibits the reaction [[Carbon Tetrachloride affects ATP metabolic process] which results in decreased abundance of Adenosine Triphosphate], in Liver (PMID 35202708)
- the compound inhibits the reaction [[Cisplatin affects creatinine metabolic process] which results in increased abundance of Creatinine], in Serum (PMID 34560070)
- [sarpogrelate co-treated with the compound] inhibits the reaction [[Cisplatin affects creatinine metabolic process] which results in increased abundance of Creatinine], in Serum (PMID 34560070)
- the compound inhibits the reaction [[Carbon Tetrachloride affects hydrogen peroxide metabolic process] which results in increased abundance of Hydrogen Peroxide], in Liver (PMID 35202708)
- the compound promotes the reaction [sarpogrelate inhibits the reaction [[Carbon Tetrachloride affects hydrogen peroxide metabolic process] which results in increased abundance of Hydrogen Peroxide]], in Liver (PMID 35202708)
- sarpogrelate promotes the reaction [the compound inhibits the reaction [[Carbon Tetrachloride affects hydrogen peroxide metabolic process] which results in increased abundance of Hydrogen Peroxide]], in Liver (PMID 35202708)
- the compound inhibits the reaction [Carbon Tetrachloride results in increased L-aspartate:2-oxoglutarate aminotransferase activity], in Serum (PMID 35202708)
- the compound promotes the reaction [sarpogrelate inhibits the reaction [Carbon Tetrachloride results in increased L-aspartate:2-oxoglutarate aminotransferase activity]], in Serum (PMID 35202708)
- sarpogrelate promotes the reaction [the compound inhibits the reaction [Carbon Tetrachloride results in increased L-aspartate:2-oxoglutarate aminotransferase activity]], in Serum (PMID 35202708)
- the compound inhibits the reaction [[Cisplatin affects lipid catabolic process] which results in increased abundance of Malondialdehyde], in Kidney (PMID 34560070)
- [sarpogrelate co-treated with the compound] inhibits the reaction [[Cisplatin affects lipid catabolic process] which results in increased abundance of Malondialdehyde], in Kidney (PMID 34560070)
- the compound inhibits the reaction [Cisplatin results in increased necrotic cell death], in Kidney Tubules, Proximal, Epithelial Cells (PMID 34560070)
- [the compound co-treated with sarpogrelate] inhibits the reaction [[Cisplatin affects reactive oxygen species metabolic process] which results in increased abundance of Reactive Oxygen Species], in Kidney (PMID 34560070)
- the compound inhibits the reaction [[Cisplatin affects reactive oxygen species metabolic process] which results in increased abundance of Reactive Oxygen Species], in Kidney (PMID 34560070)
- [Linezolid results in increased response to xenobiotic stimulus] results in increased susceptibility to [the compound co-treated with 5-Hydroxytryptophan], in Nervous System (PMID 33913699)
- the compound inhibits the reaction [[Carbon Tetrachloride affects serotonin metabolic process] which results in increased abundance of Serotonin], in Liver (PMID 35202708)
- the compound inhibits the reaction [[Cisplatin affects serotonin metabolic process] which results in increased abundance of Serotonin], in Kidney (PMID 34560070)
- the compound promotes the reaction [sarpogrelate inhibits the reaction [[Carbon Tetrachloride affects serotonin metabolic process] which results in increased abundance of Serotonin]], in Liver (PMID 35202708)
- [sarpogrelate co-treated with the compound] inhibits the reaction [[Cisplatin affects serotonin metabolic process] which results in increased abundance of Serotonin], in Kidney (PMID 34560070)
- sarpogrelate promotes the reaction [the compound inhibits the reaction [[Carbon Tetrachloride affects serotonin metabolic process] which results in increased abundance of Serotonin]], in Liver (PMID 35202708)
- the compound inhibits the reaction [Cisplatin results in decreased superoxide dismutase activity], in Kidney (PMID 34560070)
- [sarpogrelate co-treated with the compound] inhibits the reaction [Cisplatin results in decreased superoxide dismutase activity], in Kidney (PMID 34560070)

Compound: Carbidopa (MeSH D002230)
